One subsystem of iND750, a genome-scale metabolic model of Saccharomyces cerevisiae S288C: 14 reactions and 15 genes.

1. 1 pyrroline 5 carboxylate dehydrogenase  mitochondrial, EC 1.5.1.12, 1.2.1.88
   1-Pyrroline-5-carboxylate + 2 H2O + NAD+ -> L-Glutamate + H+ + NADH  (mitochondria)

2. Carnitine O acetyltransferase  reverse direction  peroxisomal, EC 2.3.1.7
   Acetyl-CoA + L-Carnitine -> O Acetylcarnitine + CoA  (peroxisome/glyoxysome)
   Genes: CAT2 [YML042W]

3. Phosphoglucosamine mutase, EC 5.4.2.10
   D-Glucosamine 1-phosphate <-> D-Glucosamine 6-phosphate  (cytosol)
   Genes: PCM1 [YEL058W]

4. N acetylglucosamine 6 phosphate synthase, EC 2.3.1.4
   Acetyl-CoA + D-Glucosamine 6-phosphate <-> N-Acetyl-D-glucosamine 6-phosphate + CoA + H+  (cytosol)
   Genes: GNA1 [YFL017C]

5. Phosphoacetylglucosamine mutase, EC 5.4.2.3
   N-Acetyl-D-glucosamine 6-phosphate <-> N-Acetyl-D-glucosamine 1-phosphate  (cytosol)
   Genes: PCM1 [YEL058W]

6. UDP N acetylglucosamine diphosphorylase, EC 2.7.7.23
   N-Acetyl-D-glucosamine 1-phosphate + H+ + UTP <-> Diphosphate + UDP-N-acetyl-D-galactosamine  (cytosol)
   Genes: QRI1 [YDL103C]

7. Chitin synthase
   UDP-N-acetyl-D-galactosamine -> Chitin monomer + H+ + UDP  (cytosol)
   Genes: CHS1 [YNL192W] or CHS3 [YBR023C] or CHS2 [YBR038W]

8. D1 pyrroline 5 carboxylate dehydrogenase  mitochondrial, EC 1.5.1.12
   L-Glutamate 5-semialdehyde + H2O + NADP+ -> L-Glutamate + 2 H+ + NADPH  (mitochondria)
   Genes: PUT2 [YHR037W]

9. 4-aminobutyrate transaminase, EC 2.6.1.19
   4-Aminobutanoate + 2-Oxoglutarate -> L-Glutamate + Succinic semialdehyde  (cytosol)
   Genes: UGA1 [YGR019W]

10. Glutamate Decarboxylase, EC 4.1.1.15
   L-Glutamate + H+ -> 4-Aminobutanoate + CO2  (cytosol)
   Genes: GAD1 [YMR250W]

11. Glutamate dehydrogenase  NAD, EC 1.4.1.3, 1.4.1.2, 1.4.1.4
   L-Glutamate + H2O + NAD+ -> 2-Oxoglutarate + H+ + NADH + Ammonium  (cytosol)
   Genes: GDH2 [YDL215C]

12. Glutamate dehydrogenase (NADP), EC 1.4.1.13, 1.4.1.3, 1.4.1.4
   L-Glutamate + H2O + NADP+ <-> 2-Oxoglutarate + H+ + NADPH + Ammonium  (cytosol)
   Genes: GDH3 [YAL062W] or GDH1 [YOR375C]

13. Glutamate synthase  NADH2, EC 1.4.1.14
   2-Oxoglutarate + L-Glutamine + H+ + NADH -> 2 L-Glutamate + NAD+  (cytosol)
   Genes: GLT1 [YDL171C]

14. Succinate-semialdehyde dehydrogenase (NADP), EC 1.2.1.79, 1.2.1.16
   H2O + NADP+ + Succinic semialdehyde -> 2 H+ + NADPH + Succinate  (cytosol)
   Genes: UGA2 [YBR006W]

Genes: PCM1, UGA1, UGA2, GNA1, CHS1, CHS3, CHS2, CAT2, GAD1, GDH2, GDH3, GDH1, GLT1, PUT2, QRI1

Subsystem: Glutamate metabolism